A KEGG ortholog group

Diseases:
  Retinitis pigmentosa (H00527)

Functional classification:
  KEGG Orthology (KO) > Brite Hierarchies > Protein families: genetic information processing > Chromosome and associated proteins
  KEGG Orthology (KO) > Brite Hierarchies > Protein families: signaling and cellular processes > Cilium and associated proteins
  Chromosome and associated proteins > Eukaryotic type > Centrosome formation proteins > Other centriole associated proteins
  Cilium and associated proteins > Primary cilia and associated proteins > Other primary cilia associated proteins

This ortholog is ADP-ribosylation factor-like protein 2-binding protein.
KEGG ortholog K16742
Symbol: ARL2BP, BART

Genes in model organisms:
  Homo sapiens (human): ARL2BP
  Mus musculus (house mouse): Arl2bp
  Rattus norvegicus (rat): Arl2bp
  Danio rerio (zebrafish): arl2bp

References:
  Zhou C et al. Arl2 and Arl3 regulate different microtubule-dependent processes. Mol Biol Cell 17:2476-87 (2006) doi:10.1091/mbc.E05-10-0929
  Muromoto R et al. BART is essential for nuclear retention of STAT3. Int Immunol 20:395-403 (2008) doi:10.1093/intimm/dxm154
